# citrate (Re)-synthase
KEGG ortholog K05942
EC: 2.3.3.3

Reactions catalysed:
* Citrate + CoA <=> Acetyl-CoA + H2O + Oxaloacetate (R00351)

Pathways:
* Citrate cycle (TCA cycle) (map00020)
* Metabolic pathways (map01100)
* Biosynthesis of secondary metabolites (map01110)
* Microbial metabolism in diverse environments (map01120)
* Carbon metabolism (map01200)
* 2-Oxocarboxylic acid metabolism (map01210)
* Biosynthesis of amino acids (map01230)

Modules:
* Citrate cycle (TCA cycle, Krebs cycle) (M00009)
* Citrate cycle, first carbon oxidation, oxaloacetate => 2-oxoglutarate (M00010)

Functional classification:
* Enzymes > 2. Transferases > 2.3  Acyltransferases > 2.3.3  Acyl groups converted into alkyl groups on transfer > 2.3.3.3  citrate (Re)-synthase

Cross-references:
* COG: COG0119
* GO: 0050450

References:
* Li F et al. Re-citrate synthase from Clostridium kluyveri is phylogenetically related to homocitrate synthase and isopropylmalate synthase rather than to Si-citrate synthase. J Bacteriol 189:4299-304 (2007) doi:10.1128/JB.00198-07
* Marco-Urrea E et al. Identification and characterization of a re-citrate synthase in Dehalococcoides strain CBDB1. J Bacteriol 193:5171-8 (2011) doi:10.1128/JB.05120-11
